# mmu-miR-1839-5p

Organism: Mus musculus
Source: miRTarBase
Content: experimentally tested microRNA to target interactions; genes are those of the organism named

Weak evidence from HITS-CLIP, PMID 21258322 (10):
Slc25a42, Ttll1, Eif2s1, Azi2, Il7, Ccdc157, Slc11a2, Akap8, Tnfrsf26, Prr23a3

Weak evidence from HITS-CLIP, PMID 23142080 (2):
Slc60a1, Fli1

Weak evidence from HITS-CLIP, PMID 25083871 (5):
Ecm2, Glt28d2, Lrrc75b, Neu4, Ric8b
